Reaction: diphosphate + 3-hydroxy-3-methylbut-1-ene = dimethylallyl diphosphate + H2O
Mass and charge balanced.
Compounds:
- diphosphate (MNXM11; chebi:33019), HO7P2, charge -3, SMILES [H]OP(=O)([O-])OP(=O)([O-])[O-]
- 3-hydroxy-3-methylbut-1-ene (MNXM19337; chebi:132752), C5H10O, charge 0, SMILES C=CC(C)(C)O
- dimethylallyl diphosphate (MNXM132; chebi:57623), C5H9O7P2, charge -3, SMILES CC(C)=CCOP(=O)([O-])OP(=O)([O-])[O-]
- H2O (WATER; mnx:WATER), H2O, charge 0, SMILES [H]O[H]

The same reaction in each source database:
- MetaCyc: prenyl diphosphate + H2O => isoprenyl alcohol + diphosphate
- ModelSEED: H2O + DMAPP = PPi + H+ + methylbutenol

Names: RXN-12646.c

Source identifiers: MetaCyc RXN-12646, ModelSEED rxn23076
MetaNetX MNXR117675
